Glycerophospholipid metabolism in Bacillus anthracis (strain CDC 684 / NRRL 3495)

Class: Membrane lipid metabolism

Member: Glycerol-3-phosphate dehydrogenase [NAD(P)+], gene gpsA (BAMEG_3067), UniProt C3L9F3, EC 1.1.1.94
  dihydroxyacetone phosphate + NADH + H(+) => sn-glycerol 3-phosphate + NAD(+) [RHEA:11092]
  dihydroxyacetone phosphate + NADPH + H(+) => sn-glycerol 3-phosphate + NADP(+) [RHEA:11096]
  Location: Cytoplasm
  Evidence for the pathway: by sequence model
Member: Heptaprenylglyceryl phosphate synthase, gene pcrB (BAMEG_0361), UniProt C3L541, EC 2.5.1.n9
  sn-glycerol 1-phosphate + all-trans-heptaprenyl diphosphate = 3-heptaprenyl-sn-glycero-1-phosphate + diphosphate [RHEA:33495]
  Cofactors: Mg(2+)
  Function: Prenyltransferase that catalyzes in vivo the transfer of the heptaprenyl moiety of heptaprenyl pyrophosphate (HepPP; 35 carbon atoms) to the C3 hydroxyl of sn-glycerol-1-phosphate (G1P), producing heptaprenylglyceryl phosphate (HepGP). This reaction is an ether-bond-formation step in the biosynthesis of archaea-type G1P-based membrane lipids found in Bacillales.
  Evidence for the pathway: by sequence model
